Candidate Homo sapiens genes, from OCR of the figure and alias matching: LCK, IKBKG, MALT1, FYN, DCTN6, UBE2D3, CARD11, VAV1, RASGRP3, CINP, UBE2E1, WIPF1, CBLB, CASP3, USO1, LYN, MEF2A, UBE2U, TRIM2, ICAM3, UBE2D4, TPM3, PRKCQ, UBE2K, UBE2W, UBE2H, SIRPA, CHUK, PIK3R1, UBE2E3, SELL, BCL10, GRM5, PDPK1, UBE2E2, UBE2D2, YWHAG, PRKCI, UBE2N, AKT1, IRS1, TAL1, UBE2D1, KDELR3, STUB1, PRKCZ, SLC26A2, RAB24, KCNMA1, INPP1, LIG1

Caption: Survival genes are diamond-shape nodes, while highlighted nodes are part of the Immune system pathway. Node colors are related to Gene Ontology terms as shown in the legend. Green edges are shortest paths between survival genes.
Paper: An integrative approach for the identification of prognostic and predictive biomarkers in rectal cancer. Marco Agostini, et al. Oncotarget. 2015 Oct 20;6(32):32561-32574. PMC4741712, Figure 4
Pathway figure: An integrative approach for the identification of prognostic and predictive biomarkers in rectal cancer
